# 9-1-1-POLB complex

Organism: Homo sapiens
Source: CORUM
Purification: anti tag coimmunoprecipitation
Reference: PMID 15314187

The 9-1-1 complex directly interacts with and stimulates POLB activity thus recruiting POLB to DNA damage sites.

Subunits (4):
- RAD1 (RAD1 checkpoint DNA exonuclease): Cell cycle checkpoint protein RAD1
- POLB (DNA polymerase beta): DNA polymerase beta
- HUS1 (HUS1 checkpoint clamp component): Checkpoint protein HUS1
- RAD9A (RAD9 checkpoint clamp component A): Cell cycle checkpoint control protein RAD9A

Synonyms: RAD9-RAD1-HUS1-POLB complex
Functions: cell cycle checkpoint signaling; nucleus; DNA repair; DNA damage response
